Category: bpi fold containing
Organism: Homo sapiens
Source: HGNC, locational category of intercellular communication
Parent category: secreted

Members (14):
BPI, BPIFA1, BPIFA2, BPIFA3, BPIFA4P, BPIFB1, BPIFB2, BPIFB3, BPIFB4, BPIFB6, BPIFC, CETP, LBP, PLTP